PDK1 (pyruvate dehydrogenase kinase, isozyme 1)
Signalling relations curated in SPIKE. Organism: Homo sapiens.

- Downstream: PDK1 activates (+) SGK1 by phosphorylation [Russell 2007, PMID 17684529]
- Downstream: PDK1 activates (+) PKN2 by phosphorylation [Lim 2008, PMID 18835241]
- Interacts with: PKN2 [PMID 17110931]; PTPRB [PMID 19167335]; PTPN12 [PMID 19167335]; PTPRC [PMID 19167335]; PTPRJ [PMID 19167335]; PTPRG [PMID 19167335]; PTPN22 [PMID 19167335]; RPS6KB1 [PMID 17110931]; PRSS23 (Y2H) [PMID 16169070]; SRPX (Y2H) [PMID 16169070]; EPAS1 [PMID 17024177]; SGK1 [PMID 17314099]; DLAT (IP) [PMID 16189514]; PDK2 (IP) [PMID 16189514]; PTPRU [PMID 19167335]; SGK3 [PMID 16888620]; ILK (IP) [PMID 16189514]